MNXR204624: reaction in the MetaNetX namespace

Reaction: Donepezil Metabolite M11 [side 1] = Donepezil Metabolite M11 [side 2]
Mass and charge balanced. Transport between compartments.
Compounds:
- Donepezil Metabolite M11 (MNXM1560597; vmhM:dnpz_m11), C29H35NO9, charge 0, SMILES COC1=C(O[C@@H]2O[C@H](C(=O)O)[C@@H](O)[C@H](O)[C@H]2O)C=C2C(=O)C(CC3CCN(CC4=CC=CC=C4)CC3)CC2=C1

The same reaction in each source database:
- VMH DNPZ_M11t: Donepezil Metabolite M11 [extracellular] => Donepezil Metabolite M11 [cytosol]
- VMH DNPZ_M11tex: Donepezil Metabolite M11 [extracellular] => Donepezil Metabolite M11 [periplasm]
